Asymmetric Hydrogenation of Alkyl-Substituted Ene-carbamates
Synthesis of Chiral Tetrahydro-3-benzazepine Motifs by Iridium-Catalyzed Asymmetric Hydrogenation of Cyclic Ene-carbamates. Bram B. C. Peters, et al. Org Lett. 2022 Mar 18;24(10):1969-1973. PMC8938950, S4

Reaction conditions: 0.05 mmol substrate, 1 mol % A, 1 mL of DCM, 100 bar H2, 16 h, rt, unless stated otherwise. The stereochemistry was tentatively assigned by assuming a similar hydrogenation pathway to 1a, the absolute configuration of which was assigned by comparing the sign of the optical rotation with the literature value after the reduction of 2a with LiAlH4. Isolated yields. Enantiomeric excess was determined by SFC analysis using chiral stationary phases.2 mol % A was used.

Text mining of the figure suggests these Homo sapiens genes: ALK, AURKA, DUOXA1, CAT, CRAT, GLYAT, ADRB2, NR1H4, BFAR
